Organism: Phytoplasma australiense

Sub-pathway: acetyl-CoA from acetate
Step 1 of 2: Acetate kinase, gene ackA (PA0121), UniProt B1V924, EC 2.7.2.1
  acetate + ATP = acetyl phosphate + ADP [RHEA:11352]
  Cofactors: Mg(2+), Mn(2+)
  Location: Cytoplasm
  Evidence for the pathway: by sequence model

Pathway: acetyl-CoA biosynthesis (metabolic intermediate biosynthesis) in Phytoplasma australiense.
